Text mining of the figure suggests these Homo sapiens genes: CCND1, CDC25A, WEE1

Caption: P. gingivalis impacts cell cycle control in GECs. Schematic representation of Kinexus antibody array results showing cell cycle pathways modulated by P. gingivalis infection (MOI 100, 6h). Pointed arrow indicates molecular interaction resulting in activation, flat arrow indicates molecular interaction resulting in inhibition. Magenta ellipsoids represent proteins that accumulate in infected cells as compared to non-infected cells, blue ellipsoids represent proteins reduced in amount, yellow ellipsoids indicate proteins whose expression was not affected by P. gingivalis infection, and coral pink ellipsoids represent proteins that were not present on the array. Violet and green circles respectively indicate more phosphorylated sites and less phosphorylated sites in infected cells, yellow circles show the sites that were equally phosphorylated in both cells, and coral pink circles represent phosphorylation sites that were not tested. % change in accumulation of phosphorylation of individual proteins is given. (A) Cell cycle checkpoint overview (B) Phosphorylation of CDK2 at Thr160 and accumulation of Cyclin A suggested an increase in cell cycle progression into S and G2 phases. (C) Both the level and the activity of p53 were diminished by P. gingivalis. (D) Activation of the PI3K/Akt pathway by P. gingivalis.
Paper: P. gingivalis accelerates gingival epithelial cell progression through the cell cycle. Masae Kuboniwa, et al. Microbes Infect. ;10(2):122-128. PMC2311419, F1
Pathway figure: P. gingivalis accelerates gingival epithelial cell progression through the cell cycle
